Reaction: L-leucino group (MNXM12642) + methanol (MNXM729799) = C-terminal L-leucine methyl ester residue (MNXM12643) + H2O (WATER)
Not balanced or not checked.
Compounds:
- L-leucino group (MNXM12642; chebi:32622), C6H12NO2*, charge 0, SMILES [*]N[C@@H](CC(C)C)C(=O)O
- methanol (MNXM729799; chebi:17790), CH4O, charge 0, SMILES [H]OC([H])([H])[H]
- C-terminal L-leucine methyl ester residue (MNXM12643; chebi:90517), C7H14NO2*, charge 0, SMILES [*]N[C@@H](CC(C)C)C(=O)OC
- H2O (WATER; mnx:WATER), H2O, charge 0, SMILES [H]O[H]

The same reaction in each source database:
- MetaCyc: a [phosphatase 2A protein] C-terminal L-leucine methyl ester + H2O => a [phosphatase 2A protein] C-terminal L-leucine + methanol + H+
- ModelSEED: H2O + Phosphatase-2A-leucine-methyl-ester = Methanol + Phosphatase-2A-leucine

Names: PPME1; PME-1; RXN-12322.c; [phosphatase 2A protein]-leucine ester acylhydrolase; protein phosphatase methylesterase-1
EC numbers: 3.1.1.89 (protein phosphatase methylesterase-1)
Source identifiers: MetaCyc RXN-12322, ModelSEED rxn22776
MetaNetX MNXR117487
